Pathway figure: Host-Pathogen Molecular Factors Contribute to the Pathogenesis of Rhizopus spp. in Diabetes Mellitus
Paper: Host-Pathogen Molecular Factors Contribute to the Pathogenesis of Rhizopus spp. in Diabetes Mellitus. Berenice Morales-Franco, et al. Curr Trop Med Rep. 2021;8(1):6-17. PMC7819772, F3

Caption: Proposed mechanisms for the establishment of rhino-orbital-cerebral mucormycosis in diabetic patients. a (1) Tissular microenvironment in a diabetic patient is altered; there are high levels of glucose, free iron, and ketone bodies (BHB, B-hydroxy butyrate); and these conditions cause stress on the endoplasmic reticulum in the adjacent epithelial/endothelial cells. (2) In response to ER stress, GRP78 is overexpressed and relocated in diverse cellular compartments, particularly on the cell surface, carried by several co-chaperone proteins like MTJ-1 and Par-4. (3) Once GRP78 is exposed on the cell surface (csGRP78), it favors the possibility of interaction with the hyphae of R. oryzae through the expression of their CotH3 proteins. b (4) The interaction between the GRP78 and CotH3 proteins promote hyphae that can damage cells and penetrate the epithelium. (5) The association of R. oryzae hyphae to laminin and type IV collagen in the basement membrane allows their adherence and entry into the interstitium where the fungi can approach blood vessels. The microenvironmental imbalance offers favorable conditions for fungus growth: energy (high glucose), free iron for its metabolic requirements, as well as a conducive acidic environment generated by ketone bodies. (6) Meanwhile, endothelial cells continue to produce GRP78 in all compartments and the hypha can associate with these proteins on the basal side where the presence of reticulin fibers are exceeded, which allows it to anchor and outflank this area to later interact with GRP78 expressed on the luminal surface of endothelial cells. Once internalized in the lumen of the blood vessels, the fungi consequently induce the extrinsic coagulation pathway activation, consequently cell damage occurs, and all this triggers the formation of thrombus. (7) This results in ischemia and sustained hypoxia, which generates infarction of the tissues and its consequent necrosis. (8) Finally, the altered microenvironment in diverse tissular compartments of these patients generates GRP78 overexpression, allowing Rhizopus spp. to find this protein in any type of epithelial or endothelial cell, establishing its interaction and continuing its invasive behavior
